CCAN complex
Type: complex
Organism: Homo sapiens
Identifier: SIGNOR-C365
Members: CENPX, CENPC, ITGB3BP, CENPW, CENPP, CENPU, CENPQ, CENPL, CENPS, CENPI, CENPT, CENPN, CENPK, CENPO, CENPH, CENPM

Curated causal relations that act on it:
- CENPC (Centromere protein C) is a component of CCAN complex (complex).
  Evidence (PMID 18007590; Homo sapiens, HeLa cell): CENP-A NAC/CAD components have been subdivided into either NAC proteins (nucleosome-associated complex; CENP-C, CENP-H, CENP-50CENP−U, CENP-M, CENP-T and Chl4RCENP−N) or CAD proteins (CENP-A Distal; CENP-I, Mcm21RCENP−O, Fta1RCENP−L, Sim4RCENP−K, CENP-P, CENP-Q, CENP-R and CENP-S).
- CENPH (Centromere protein H) is a component of CCAN complex (complex).
  Evidence (PMID 18007590; Homo sapiens, HeLa cell): CENP-A NAC/CAD components have been subdivided into either NAC proteins (nucleosome-associated complex; CENP-C, CENP-H, CENP-50CENP−U, CENP-M, CENP-T and Chl4RCENP−N) or CAD proteins (CENP-A Distal; CENP-I, Mcm21RCENP−O, Fta1RCENP−L, Sim4RCENP−K, CENP-P, CENP-Q, CENP-R and CENP-S).
- CENPI (Centromere protein I) is a component of CCAN complex (complex).
  Evidence (PMID 18007590; Homo sapiens, HeLa cell): CENP-A NAC/CAD components have been subdivided into either NAC proteins (nucleosome-associated complex; CENP-C, CENP-H, CENP-50CENP−U, CENP-M, CENP-T and Chl4RCENP−N) or CAD proteins (CENP-A Distal; CENP-I, Mcm21RCENP−O, Fta1RCENP−L, Sim4RCENP−K, CENP-P, CENP-Q, CENP-R and CENP-S).
- CENPK (Centromere protein K) is a component of CCAN complex (complex).
  Evidence (PMID 18007590; Homo sapiens, HeLa cell): CENP-A NAC/CAD components have been subdivided into either NAC proteins (nucleosome-associated complex; CENP-C, CENP-H, CENP-50CENP−U, CENP-M, CENP-T and Chl4RCENP−N) or CAD proteins (CENP-A Distal; CENP-I, Mcm21RCENP−O, Fta1RCENP−L, Sim4RCENP−K, CENP-P, CENP-Q, CENP-R and CENP-S).
- CENPL (Centromere protein L) is a component of CCAN complex (complex).
  Evidence (PMID 18007590; Homo sapiens, HeLa cell): CENP-A NAC/CAD components have been subdivided into either NAC proteins (nucleosome-associated complex; CENP-C, CENP-H, CENP-50CENP−U, CENP-M, CENP-T and Chl4RCENP−N) or CAD proteins (CENP-A Distal; CENP-I, Mcm21RCENP−O, Fta1RCENP−L, Sim4RCENP−K, CENP-P, CENP-Q, CENP-R and CENP-S).
- CENPM (Centromere protein M) is a component of CCAN complex (complex).
  Evidence (PMID 18007590; Homo sapiens, HeLa cell): CENP-A NAC/CAD components have been subdivided into either NAC proteins (nucleosome-associated complex; CENP-C, CENP-H, CENP-50CENP−U, CENP-M, CENP-T and Chl4RCENP−N) or CAD proteins (CENP-A Distal; CENP-I, Mcm21RCENP−O, Fta1RCENP−L, Sim4RCENP−K, CENP-P, CENP-Q, CENP-R and CENP-S).
- CENPN (Centromere protein N) is a component of CCAN complex (complex).
  Evidence (PMID 18007590; Homo sapiens, HeLa cell): CENP-A NAC/CAD components have been subdivided into either NAC proteins (nucleosome-associated complex; CENP-C, CENP-H, CENP-50CENP−U, CENP-M, CENP-T and Chl4RCENP−N) or CAD proteins (CENP-A Distal; CENP-I, Mcm21RCENP−O, Fta1RCENP−L, Sim4RCENP−K, CENP-P, CENP-Q, CENP-R and CENP-S).
- CENPO (Centromere protein O) is a component of CCAN complex (complex).
  Evidence (PMID 18007590; Homo sapiens, HeLa cell): CENP-A NAC/CAD components have been subdivided into either NAC proteins (nucleosome-associated complex; CENP-C, CENP-H, CENP-50CENP−U, CENP-M, CENP-T and Chl4RCENP−N) or CAD proteins (CENP-A Distal; CENP-I, Mcm21RCENP−O, Fta1RCENP−L, Sim4RCENP−K, CENP-P, CENP-Q, CENP-R and CENP-S).
- CENPP (Centromere protein P) is a component of CCAN complex (complex).
  Evidence (PMID 18007590; Homo sapiens, HeLa cell): CENP-A NAC/CAD components have been subdivided into either NAC proteins (nucleosome-associated complex; CENP-C, CENP-H, CENP-50CENP−U, CENP-M, CENP-T and Chl4RCENP−N) or CAD proteins (CENP-A Distal; CENP-I, Mcm21RCENP−O, Fta1RCENP−L, Sim4RCENP−K, CENP-P, CENP-Q, CENP-R and CENP-S).
- CENPQ (Centromere protein Q) is a component of CCAN complex (complex).
  Evidence (PMID 18007590; Homo sapiens, HeLa cell): CENP-A NAC/CAD components have been subdivided into either NAC proteins (nucleosome-associated complex; CENP-C, CENP-H, CENP-50CENP−U, CENP-M, CENP-T and Chl4RCENP−N) or CAD proteins (CENP-A Distal; CENP-I, Mcm21RCENP−O, Fta1RCENP−L, Sim4RCENP−K, CENP-P, CENP-Q, CENP-R and CENP-S).
- CENPS (Centromere protein S) is a component of CCAN complex (complex).
  Evidence (PMID 18007590; Homo sapiens, HeLa cell): CENP-A NAC/CAD components have been subdivided into either NAC proteins (nucleosome-associated complex; CENP-C, CENP-H, CENP-50CENP−U, CENP-M, CENP-T and Chl4RCENP−N) or CAD proteins (CENP-A Distal; CENP-I, Mcm21RCENP−O, Fta1RCENP−L, Sim4RCENP−K, CENP-P, CENP-Q, CENP-R and CENP-S).
- CENPT (Centromere protein T) is a component of CCAN complex (complex).
  Evidence (PMID 18007590; Homo sapiens, HeLa cell): CENP-A NAC/CAD components have been subdivided into either NAC proteins (nucleosome-associated complex; CENP-C, CENP-H, CENP-50CENP−U, CENP-M, CENP-T and Chl4RCENP−N) or CAD proteins (CENP-A Distal; CENP-I, Mcm21RCENP−O, Fta1RCENP−L, Sim4RCENP−K, CENP-P, CENP-Q, CENP-R and CENP-S).
- CENPU (Centromere protein U) is a component of CCAN complex (complex).
  Evidence (PMID 18007590; Homo sapiens, HeLa cell): CENP-A NAC/CAD components have been subdivided into either NAC proteins (nucleosome-associated complex; CENP-C, CENP-H, CENP-50CENP−U, CENP-M, CENP-T and Chl4RCENP−N) or CAD proteins (CENP-A Distal; CENP-I, Mcm21RCENP−O, Fta1RCENP−L, Sim4RCENP−K, CENP-P, CENP-Q, CENP-R and CENP-S).
- CENPW (Centromere protein W) is a component of CCAN complex (complex).
  Evidence (PMID 18007590; Homo sapiens, HeLa cell): CENP-A NAC/CAD components have been subdivided into either NAC proteins (nucleosome-associated complex; CENP-C, CENP-H, CENP-50CENP−U, CENP-M, CENP-T and Chl4RCENP−N) or CAD proteins (CENP-A Distal; CENP-I, Mcm21RCENP−O, Fta1RCENP−L, Sim4RCENP−K, CENP-P, CENP-Q, CENP-R and CENP-S).
- CENPX (Centromere protein X) is a component of CCAN complex (complex).
  Evidence (PMID 18007590; Homo sapiens, HeLa cell): CENP-A NAC/CAD components have been subdivided into either NAC proteins (nucleosome-associated complex; CENP-C, CENP-H, CENP-50CENP−U, CENP-M, CENP-T and Chl4RCENP−N) or CAD proteins (CENP-A Distal; CENP-I, Mcm21RCENP−O, Fta1RCENP−L, Sim4RCENP−K, CENP-P, CENP-Q, CENP-R and CENP-S).
- ITGB3BP (Centromere protein R) is a component of CCAN complex (complex).
  Evidence (PMID 18007590; Homo sapiens, HeLa cell): CENP-A NAC/CAD components have been subdivided into either NAC proteins (nucleosome-associated complex; CENP-C, CENP-H, CENP-50CENP−U, CENP-M, CENP-T and Chl4RCENP−N) or CAD proteins (CENP-A Distal; CENP-I, Mcm21RCENP−O, Fta1RCENP−L, Sim4RCENP−K, CENP-P, CENP-Q, CENP-R and CENP-S).